Glycine biosynthesis in Leptospira borgpetersenii serovar Hardjo-bovis (strain L550)

Class: Amino-acid biosynthesis

Sub-pathway: glycine from L-serine
Step 1 of 1: Serine hydroxymethyltransferase, gene glyA (LBL_2127), UniProt Q04ZF5, EC 2.1.2.1
  (6R)-5,10-methylene-5,6,7,8-tetrahydrofolate + glycine + H2O = (6S)-5,6,7,8-tetrahydrofolate + L-serine [RHEA:15481]
  Cofactors: pyridoxal 5'-phosphate
  Location: Cytoplasm
  Function: Catalyzes the reversible interconversion of serine and glycine with tetrahydrofolate (THF) serving as the one-carbon carrier. This reaction serves as the major source of one-carbon groups required for the biosynthesis of purines, thymidylate, methionine, and other important biomolecules. Also exhibits THF-independent aldolase activity toward beta-hydroxyamino acids, producing glycine and aldehydes, via a retro-aldol mechanism.
  Evidence for the pathway: by sequence model
